Organism: Homo sapiens

Regulation collected from pathway and interaction resources:
- CDK1 (Cyclin-dependent kinase 1) inhibits [this gene product] [HPRD, NetworKIN, PhosphoPoint, PhosphoSite, RLIMS-P, SIGNOR, iPTMnet, phosphoELM; PMID 11584018, 17570479, 16081423]
- CDC25A (M-phase inducer phosphatase 1) acts on [this gene product] [DEPOD, HPRD; PMID 9707427, 11584018]
- ATR (Serine/threonine-protein kinase ATR) acts on [this gene product] [HPRD, PhosphoSite, SPIKE, iPTMnet; PMID 18077418]
- CTSL (Procathepsin L) acts on [this gene product] [HPRD, HPRD-phos; PMID 15099520]
- PRKACA (cAMP-dependent protein kinase catalytic subunit alpha) acts on [this gene product] [HPRD, PhosphoSite, iPTMnet, phosphoELM; PMID 16574653]
- Signalling regulators without a cited paper, each acts on [this gene product]: ATM [SPIKE]; PRKX, PRKY [PhosphoSite, phosphoELM]
- E2F4 (Transcription factor E2F4) induces transcription of [this gene product] [DoRothEA-A, HTRIdb, PAZAR, TRRUST, DoRothEA confidence A; PMID 17531812, 18347061]
- E2F1 (Transcription factor E2F1) induces transcription of [this gene product] [PAZAR, TRRUST, DoRothEA confidence A; PMID 18347061]
- E2F2 (Transcription factor E2F2) induces transcription of [this gene product] [TRRUST, DoRothEA confidence D; PMID 18347061]
- E2F3 (Transcription factor E2F3) induces transcription of [this gene product] [TRRUST, DoRothEA confidence D; PMID 18347061]
- Binding partners, no direction known: BIN1 [HPRD, SPIKE; PMID 16169070]; CA12 [HPRD, SPIKE; PMID 16169070]; ELAC2 [HPRD, SPIKE; PMID 16169070]; MAX [SPIKE; PMID 20936779]; RB1 [HPRD, IntAct, Lit-BM-17, SPIKE; PMID 12891711]; RECQL5 [HPRD, SPIKE; PMID 16169070]

Intercellular roles and location: intracellular, transmembrane, transmembrane predicted
SIGNOR pathways: Acute Myeloid Leukemia

Target: CUX1
Identifier: Q13948
Protein name: Protein CASP